SynGO synapse annotation of Baiap2
GO-CAM causal activity model. Organism: Rattus norvegicus.
Rationale: Immuno-EM localization of IRSp53 (BAIAP2) in the CA1 stratum radiatum of rat hippocampus. Numerous IRSp53 immunogold particles are associated with postsynaptic structures. Fig. 3 Colocalization of IRSp53 with PSD-95 in cultured neurons and synaptic localization of IRSp53 in brain sections. Shows colocalization of IRSp53 and PSD-95 in cultured hippocampal neurons (21 DIV). Furthermore crude synaptosomal extracts of adult rat brain immunoprecipitated with IRSp53 shows IRSp53 interaction with PSD-95 family in brain (Fig.2).. Experimental description: Immuno-EM localization of IRSp53 (BAIAP2) in the CA1 stratum radiatum of rat hippocampus.
Gene products: Baiap2

Annotated activities:
1. activity of Baiap2 [cell fractionation, cell-based assay, confocal microscopy, direct assay, electron microscopy, immunodetection assay, qualitative western immunoblotting: PMID 15673667]
   occurs in: postsynaptic density, intracellular component (part of glutamatergic synapse (part of hippocampal formation)) [PMID 15673667]